MNXR167379: reaction in the MetaNetX namespace

Reaction: (5Z,8Z,11Z,14Z)-eicosatetraenoyl-CoA (MNXM1104493) + 1-octadecanoyl-sn-glycero-3-phospho-(1'-sn-glycerol) (MNXM739301) = CoA (MNXM727276) + 1-octadecanoyl-2-(5Z,8Z,11Z,14Z-eicosatetraenoyl)-sn-glycero-3-phospho-(1'-sn-glycerol) (MNXM73842)
Mass and charge balanced.

The same reaction in each source database:
- Rhea 37779: 1-octadecanoyl-sn-glycero-3-phospho-(1'-sn-glycerol) + (5Z,8Z,11Z,14Z)-eicosatetraenoyl-CoA = 1-octadecanoyl-2-(5Z,8Z,11Z,14Z-eicosatetraenoyl)-sn-glycero-3-phospho-(1'-sn-glycerol) + CoA
